6 reactions in ModelSEED biochemistry, ordered through shared intermediates.

1. methylenetetrahydromethanopterin dehydrogenase (rxn17255): H+ + 5,10-Methylenetetrahydromethanopterin + Oxidized-Factor-F420 <=> 5,10-Methenyltetrahydromethanopterin + Reduced-Factor-F420. EC 1.5.98.1, 1.5.99.9
2. RXN-8076.c (rxn24595): GTP + L-Lactate <=> GDP + H+ + (2S)-2-phospholactate. dG'0 -0.1 +/- 0.7 kcal/mol (eQuilibrator)
3. MJ0887 (rxn24596): GTP + H+ + (2S)-2-phospholactate <=> PPi + lactyl-(2)-diphospho-(5')-guanosine. EC 2.7.7.68; dG'0 -0.5 +/- 0.6 kcal/mol (eQuilibrator)
4. (2S)-lactyl-2-diphospho-5'-guanosine:7,8-didemethyl-8-hydroxy-5-deazariboflavin lactylphosphotransferase (rxn16235): 7,8-didemethyl-8-hydroxy-5-deazariboflavin + lactyl-(2)-diphospho-(5')-guanosine <=> H+ + GMP + Coenzyme F420-0. EC 2.7.8.28
5. unnamed reaction (rxn42355): S-Adenosyl-L-methionine + L-Tyrosine + 4--1-D-Ribitylamino-5-aminouracil => L-Methionine + H+ + 5'-Deoxyadenosine + Iminoglycine + 5-amino-5-(4-hydroxybenzyl)-6-(D-ribitylimino)-5,6-dihydrouracil. EC 2.5.1.147
6. unnamed reaction (rxn43368): S-Adenosyl-L-methionine + 5-amino-5-(4-hydroxybenzyl)-6-(D-ribitylimino)-5,6-dihydrouracil => NH3 + L-Methionine + 5'-Deoxyadenosine + 7,8-didemethyl-8-hydroxy-5-deazariboflavin. EC 4.3.1.32

The MetaCyc pathway above is factor 420 biosynthesis.
Classes: Cofactor, Prosthetic Group, Electron Carrier, and Vitamin Biosynthesis